Target: receptor activator of NF-kappa B
Class: catalytic receptor
Family: Tumour necrosis factor (TNF) receptor family
Genes: human TNFRSF11A; mouse Tnfrsf11a; rat Tnfrsf11a

Ligands:
Endogenous: RANK ligand [TNFSF11] (non-selective; human)

Rank order of potency: TRAF1, TRAF2, TRAF3, TRAF5, TRAF6 (Human)